Reaction catalysed:
- Mo-molybdopterin + GTP + H(+) = Mo-molybdopterin guanine dinucleotide + diphosphate
Rhea reactions: Mo-molybdopterin + GTP + H(+) = Mo-molybdopterin guanine dinucleotide + diphosphate (RHEA:34243)
Cofactors recorded on its proteins: Mg(2+) (211), Mn(2+) (1)
Pathways recorded on its proteins:
- Cofactor biosynthesis; molybdopterin biosynthesis (1)

Swiss-Prot proteins (211 in 211 organisms):
- Acidiphilium cryptum (strain JF-5): mobA (A5FZ90)
- Acidovorax ebreus (strain TPSY) (Diaphorobacter sp. (strain TPSY)): mobA (B9MA54)
- Acidovorax sp. (strain JS42): mobA (A1W6R1)
- Acinetobacter baumannii (strain ACICU): mobA (B2I3G6)
- Acinetobacter baumannii (strain ATCC 17978 / DSM 105126 / CIP 53.77 / LMG 1025 / NCDC KC755 / 5377): mobA (A3M684)
- Agrobacterium fabrum (strain C58 / ATCC 33970) (Agrobacterium tumefaciens (strain C58)): mobA (Q8UEQ7)
- Albidiferax ferrireducens (strain ATCC BAA-621 / DSM 15236 / T118) (Rhodoferax ferrireducens): mobA (Q21YF3)
- Aliivibrio fischeri (strain ATCC 700601 / ES114) (Vibrio fischeri): mobA (Q5E4Z6)
- Aliivibrio fischeri (strain MJ11) (Vibrio fischeri): mobA (B5FEE3)
- Aliivibrio salmonicida (strain LFI1238) (Vibrio salmonicida (strain LFI1238)): mobA (B6EKR0)
- Aquifex aeolicus (strain VF5): mobA (O67413)
- Bacillus anthracis: mobA (Q81KI4)
- Bacillus anthracis (strain A0248): mobA (C3PCC0)
- Bacillus anthracis (strain CDC 684 / NRRL 3495): mobA (C3LAZ5)
- Bacillus cereus (strain 03BB102): mobA (C1EW31)
- Bacillus cereus (strain AH187): mobA (B7HSV1)
- Bacillus cereus (strain AH820): mobA (B7JT28)
- Bacillus cereus (strain ATCC 10987 / NRS 248): mobA (Q72YW2)
- Bacillus cereus (strain ATCC 14579 / DSM 31 / CCUG 7414 / JCM 2152 / NBRC 15305 / NCIMB 9373 / NCTC 2599 / NRRL B-3711): mobA (Q816R1)
- Bacillus cereus (strain B4264): mobA (B7H9C3)
- Bacillus cereus (strain G9842): mobA (B7IL24)
- Bacillus cereus (strain Q1): mobA (B9J1G5)
- Bacillus cereus (strain ZK / E33L): mobA (Q632S8)
- Bacillus cytotoxicus (strain DSM 22905 / CIP 110041 / 391-98 / NVH 391-98): mobA (A7GU36)
- Bacillus licheniformis (strain ATCC 14580 / DSM 13 / JCM 2505 / CCUG 7422 / NBRC 12200 / NCIMB 9375 / NCTC 10341 / NRRL NRS-1264 / Gibson 46): mobA (Q65K78)
- Bacillus mycoides (strain KBAB4) (Bacillus weihenstephanensis): mobA (A9VLC2)
- Bacillus pumilus (strain SAFR-032): mobA (A8FCN9)
- Bacillus subtilis (strain 168): mobA (O31701)
- Bacillus thuringiensis (strain Al Hakam): mobA (A0RJZ5)
- Bacillus thuringiensis subsp. konkukian (strain 97-27): mobA (Q6HCB8)
- Bacillus velezensis (strain DSM 23117 / BGSC 10A6 / LMG 26770 / FZB42) (Bacillus amyloliquefaciens subsp. plantarum): mobA (A7Z439)
- Bordetella pertussis (strain Tohama I / ATCC BAA-589 / NCTC 13251): mobA (Q7VY88)
- Bordetella petrii (strain ATCC BAA-461 / DSM 12804 / CCUG 43448 / CIP 107267 / Se-1111R): mobA (A9IFD9)
- Bradyrhizobium sp. (strain ORS 278): mobA (A4Z027)
- Brucella abortus (strain 2308): mobA (Q2YNR6)
- Brucella abortus (strain S19): mobA (B2S5I0)
- Brucella abortus biovar 1 (strain 9-941): mobA (Q57DG4)
- Brucella melitensis biotype 1 (strain ATCC 23456 / CCUG 17765 / NCTC 10094 / 16M): mobA (Q8YGY5)
- Brucella melitensis biotype 2 (strain ATCC 23457): mobA (C0RIT3)
- Brucella ovis (strain ATCC 25840 / 63/290 / NCTC 10512): mobA (A5VQC8)
- Brucella suis (strain ATCC 23445 / NCTC 10510): mobA (B0CLS9)
- Brucella suis biovar 1 (strain 1330): mobA (Q8G0X5)
- Burkholderia ambifaria (strain ATCC BAA-244 / DSM 16087 / CCUG 44356 / LMG 19182 / AMMD) (Burkholderia cepacia (strain AMMD)): mobA (Q0BH30)
- Burkholderia ambifaria (strain MC40-6): mobA (B1YVJ8)
- Burkholderia cenocepacia (strain HI2424): mobA (A0K5T4)
- Burkholderia lata (strain ATCC 17760 / DSM 23089 / LMG 22485 / NCIMB 9086 / R18194 / 383): mobA (Q39I98)
- Burkholderia orbicola (strain AU 1054): mobA (Q1BXW6)
- Burkholderia orbicola (strain MC0-3): mobA (B1JY88)
- Burkholderia vietnamiensis (strain G4 / LMG 22486) (Burkholderia cepacia (strain R1808)): mobA (A4JCN6)
- Campylobacter jejuni (strain RM1221): mobA (Q5HT61)
- Campylobacter jejuni subsp. doylei (strain ATCC BAA-1458 / RM4099 / 269.97): mobA (A7H239)
- Campylobacter jejuni subsp. jejuni serotype O:2 (strain ATCC 700819 / NCTC 11168): mobA (Q9PMU9)
- Campylobacter jejuni subsp. jejuni serotype O:23/36 (strain 81-176): mobA (A1W0W6)
- Campylobacter jejuni subsp. jejuni serotype O:6 (strain 81116 / NCTC 11828): mobA (A8FN28)
- Carboxydothermus hydrogenoformans (strain ATCC BAA-161 / DSM 6008 / Z-2901): mobA (Q3ADR7)
- Cereibacter sphaeroides (Rhodobacter sphaeroides): mobA (P95645)
- Cereibacter sphaeroides (strain ATCC 17023 / DSM 158 / JCM 6121 / CCUG 31486 / LMG 2827 / NBRC 12203 / NCIMB 8253 / ATH 2.4.1.) (Rhodobacter sphaeroides): mobA (Q3IZX0)
- Cereibacter sphaeroides (strain ATCC 17029 / ATH 2.4.9) (Rhodobacter sphaeroides): mobA (A3PMC8)
- Chelativorans sp. (strain BNC1): mobA (Q11FK9)
- Chloroflexus aggregans (strain MD-66 / DSM 9485): mobA (B8G8K0)
- Clostridium perfringens (strain 13 / Type A): mobA (Q9WX94)
- Clostridium perfringens (strain ATCC 13124 / DSM 756 / JCM 1290 / NCIMB 6125 / NCTC 8237 / Type A): mobA (Q0TPG4)
- Clostridium perfringens (strain SM101 / Type A): mobA (Q0SS30)
- Cupriavidus metallidurans (strain ATCC 43123 / DSM 2839 / NBRC 102507 / CH34) (Ralstonia metallidurans): mobA (Q1LKK7)
- Cupriavidus necator (strain ATCC 17699 / DSM 428 / KCTC 22496 / NCIMB 10442 / H16 / Stanier 337) (Ralstonia eutropha): mobA (Q0K8K6)
- Cupriavidus pinatubonensis (strain JMP 134 / LMG 1197) (Cupriavidus necator (strain JMP 134)): mobA (Q46YZ3)
- Cupriavidus taiwanensis (strain DSM 17343 / BCRC 17206 / CCUG 44338 / CIP 107171 / LMG 19424 / R1) (Ralstonia taiwanensis (strain LMG 19424)): mobA (B3R5L0)
- Deinococcus radiodurans (strain ATCC 13939 / DSM 20539 / JCM 16871 / CCUG 27074 / LMG 4051 / NBRC 15346 / NCIMB 9279 / VKM B-1422 / R1): mobA (Q9RWM1)
- Desulfosudis oleivorans (strain DSM 6200 / JCM 39069 / Hxd3) (Desulfococcus oleovorans): mobA (A9A059)
- Ectopseudomonas mendocina (strain ymp) (Pseudomonas mendocina): mobA (A4XT41)
- Escherichia coli (strain K12): mobA (P32173)
- Escherichia coli O157:H7: mobA (P58221)
- Escherichia coli O6:H1 (strain CFT073 / ATCC 700928 / UPEC): mobA (Q8FBH7)
- Flavobacterium johnsoniae (strain ATCC 17061 / DSM 2064 / JCM 8514 / BCRC 14874 / CCUG 350202 / NBRC 14942 / NCIMB 11054 / UW101) (Cytophaga johnsonae): mobA (A5FAX4)
- Geobacillus sp. (strain WCH70): mobA (C5D754)
- Haemophilus influenzae (strain 86-028NP): mobA (Q4QM57)
- Haemophilus influenzae (strain ATCC 51907 / DSM 11121 / KW20 / Rd): mobA (P44899)
- Halalkalibacterium halodurans (strain ATCC BAA-125 / DSM 18197 / FERM 7344 / JCM 9153 / C-125) (Bacillus halodurans): mobA (Q9K8I9)
- Haloferax mediterranei (strain ATCC 33500 / DSM 1411 / JCM 8866 / NBRC 14739 / NCIMB 2177 / R-4) (Halobacterium mediterranei): nasC (I3R636)
- Helicobacter pylori (strain ATCC 700392 / 26695) (Campylobacter pylori): mobA (P56415)
- Helicobacter pylori (strain DSM 105292 / G27): mobA (B5Z7D2)
- Helicobacter pylori (strain HPAG1): mobA (Q1CTA1)
- Helicobacter pylori (strain J99 / ATCC 700824) (Campylobacter pylori J99): mobA (Q9ZL74)
- Helicobacter pylori (strain P12): mobA (B6JM02)
- Histophilus somni (strain 129Pt) (Haemophilus somnus): mobA (Q0I1I3)
- Histophilus somni (strain 2336) (Haemophilus somnus): mobA (B0UVP3)
- Hydrogenobaculum sp. (strain Y04AAS1): mobA (B4U6K0)
- Leptothrix cholodnii (strain ATCC 51168 / LMG 8142 / SP-6) (Leptothrix discophora (strain SP-6)): mobA (B1Y5U2)
- Mannheimia succiniciproducens (strain KCTC 0769BP / MBEL55E): mobA (Q65QU6)
- Mesorhizobium japonicum (strain LMG 29417 / CECT 9101 / MAFF 303099) (Mesorhizobium loti (strain MAFF 303099)): mobA (Q98MK2)
- Methanocaldococcus jannaschii (strain ATCC 43067 / DSM 2661 / JAL-1 / JCM 10045 / NBRC 100440) (Methanococcus jannaschii): mobA (Q59057)
- Methanosarcina acetivorans (strain ATCC 35395 / DSM 2834 / JCM 12185 / C2A): mobA (Q8TPD6)
- Methanosarcina mazei (strain ATCC BAA-159 / DSM 3647 / Goe1 / Go1 / JCM 11833 / OCM 88) (Methanosarcina frisia): mobA (Q8PTC3)
- Methanothermobacter thermautotrophicus (strain ATCC 29096 / DSM 1053 / JCM 10044 / NBRC 100330 / Delta H) (Methanobacterium thermoautotrophicum): mobA (O26246)
- Methylibium petroleiphilum (strain ATCC BAA-1232 / LMG 22953 / PM1): mobA (A2SIT7)
- Mycobacterium avium (strain 104): mobA (A0QDF8)
- Mycobacterium bovis (strain ATCC BAA-935 / AF2122/97): mobA (P65403)
- Mycobacterium bovis (strain BCG / Pasteur 1173P2): mobA (A1KLE9)
- Mycobacterium bovis (strain BCG / Tokyo 172 / ATCC 35737 / TMC 1019): mobA (C1AES0)
- Mycobacterium marinum (strain ATCC BAA-535 / M): mobA (B2HNF8)
- Mycobacterium tuberculosis (strain ATCC 25177 / H37Ra): mobA (A5U5E9)
- Mycobacterium tuberculosis (strain ATCC 25618 / H37Rv): mobA (P9WJQ9)
- Mycobacterium tuberculosis (strain CDC 1551 / Oshkosh): mobA (P9WJQ8)
- Mycobacterium ulcerans (strain Agy99): mobA (A0PU27)
- Mycolicibacterium paratuberculosis (strain ATCC BAA-968 / K-10) (Mycobacterium paratuberculosis): mobA (Q73XN4)
- Mycolicibacterium vanbaalenii (strain DSM 7251 / JCM 13017 / BCRC 16820 / KCTC 9966 / NRRL B-24157 / PYR-1) (Mycobacterium vanbaalenii): mobA (A1TC40)
- Natranaerobius thermophilus (strain ATCC BAA-1301 / DSM 18059 / JW/NM-WN-LF): mobA (B2A242)
- Natronomonas pharaonis (strain ATCC 35678 / DSM 2160 / CIP 103997 / JCM 8858 / NBRC 14720 / NCIMB 2260 / Gabara) (Halobacterium pharaonis): mobA (Q3IRT2)
- Neisseria meningitidis serogroup A / serotype 4A (strain DSM 15465 / Z2491): mobA (Q9JUA5)
- Neisseria meningitidis serogroup B (strain ATCC BAA-335 / MC58): mobA (P58747)
- Neisseria meningitidis serogroup C / serotype 2a (strain ATCC 700532 / DSM 15464 / FAM18): mobA (A1KU57)
- Nitrobacter hamburgensis (strain DSM 10229 / NCIMB 13809 / X14): mobA (Q1QIS8)
- Nostoc sp. (strain PCC 7120 / SAG 25.82 / UTEX 2576): mobA (Q8YY90)
- Opitutus terrae (strain DSM 11246 / JCM 15787 / PB90-1): mobA (B1ZVU0)
- Pasteurella multocida (strain Pm70): mobA (P57971)
- Pelotomaculum thermopropionicum (strain DSM 13744 / JCM 10971 / SI): mobA (A5D369)
- Peptoclostridium acidaminophilum (Eubacterium acidaminophilum): mobA (Q93SF3)
- Photobacterium profundum (strain SS9): mobA (Q6LQY0)
- Polynucleobacter asymbioticus (strain DSM 18221 / CIP 109841 / QLW-P1DMWA-1) (Polynucleobacter necessarius subsp. asymbioticus): mobA (A4SVU3)
- Pseudomonas aeruginosa (strain ATCC 15692 / DSM 22644 / CIP 104116 / JCM 14847 / LMG 12228 / 1C / PRS 101 / PAO1): mobA (O68799)
- Pseudomonas aeruginosa (strain LESB58): mobA (B7UXN9)
- Pseudomonas aeruginosa (strain UCBPP-PA14): mobA (Q02PJ4)
- Pseudomonas entomophila (strain DSM 28517 / CCUG 61470 / CECT 7985 / L48): mobA (Q1I9D2)
- Pseudomonas fluorescens (strain Pf0-1): mobA (Q3K955)
- Pseudomonas fluorescens (strain SBW25): mobA (C3K7L4)
- Pseudomonas paraeruginosa (strain DSM 24068 / PA7) (Pseudomonas aeruginosa (strain PA7)): mobA (A6V365)
- Pseudomonas putida (Arthrobacter siderocapsulatus): mobA (Q9WWW0)
- Pseudomonas putida (strain ATCC 47054 / DSM 6125 / CFBP 8728 / NCIMB 11950 / KT2440): mobA (Q88HA3)
- Pseudomonas putida (strain ATCC 700007 / DSM 6899 / JCM 31910 / BCRC 17059 / LMG 24140 / F1): mobA (A5W2U1)
- Pseudomonas putida (strain GB-1): mobA (B0KQW4)
- Pseudomonas savastanoi pv. phaseolicola (strain 1448A / Race 6) (Pseudomonas syringae pv. phaseolicola (strain 1448A / Race 6)): mobA (Q48JU8)
- Pseudomonas syringae pv. syringae (strain B728a): mobA (Q4ZUJ4)
- Pseudomonas syringae pv. tomato (strain ATCC BAA-871 / DC3000): mobA (Q883K6)
- Pyrococcus abyssi (strain GE5 / Orsay): mobA (Q9V0D0)
- Pyrococcus furiosus (strain ATCC 43587 / DSM 3638 / JCM 8422 / Vc1): mobA (Q8U354)
- Pyrococcus horikoshii (strain ATCC 700860 / DSM 12428 / JCM 9974 / NBRC 100139 / OT-3): mobA (O58708)
- Ralstonia nicotianae (strain ATCC BAA-1114 / GMI1000) (Ralstonia solanacearum): mobA (Q8Y0K5)
- Ralstonia pickettii (strain 12J): mobA (B2U956)
- Rhizobium johnstonii (strain DSM 114642 / LMG 32736 / 3841) (Rhizobium leguminosarum bv. viciae): mobA (Q1MFQ6)
- Rhizobium leguminosarum bv. trifolii (strain WSM2304): mobA (B5ZS84)
- Rhizobium meliloti (strain 1021) (Ensifer meliloti) (Sinorhizobium meliloti): mobA (Q92PB2)
- Rhizobium rhizogenes (strain K84 / ATCC BAA-868) (Agrobacterium radiobacter): mobA (B9JFZ4)
- Rhodobacter capsulatus (Rhodopseudomonas capsulata): mobA (Q9X7K0)
- Rhodopirellula baltica (strain DSM 10527 / NCIMB 13988 / SH1): mobA (Q7UYZ6)
- Rhodopseudomonas palustris (strain BisB5): mobA (Q133M2)
- Rhodopseudomonas palustris (strain HaA2): mobA (Q2IYY0)
- Salmonella typhi: mobA (Q8Z2R9)
- Salmonella typhimurium (strain LT2 / SGSC1412 / ATCC 700720): mobA (Q8ZKU9)
- Serratia proteamaculans (strain 568): mobA (A8GLJ4)
- Shewanella amazonensis (strain ATCC BAA-1098 / SB2B): mobA (A1S1S7)
- Shewanella baltica (strain OS155 / ATCC BAA-1091): mobA (A3CYQ1)
- Shewanella baltica (strain OS185): mobA (A6WUE5)
- Shewanella baltica (strain OS195): mobA (A9KW43)
- Shewanella baltica (strain OS223): mobA (B8EDQ5)
- Shewanella frigidimarina (strain NCIMB 400): mobA (Q07W69)
- Shewanella halifaxensis (strain HAW-EB4): mobA (B0TN10)
- Shewanella loihica (strain ATCC BAA-1088 / PV-4): mobA (A3QJA4)
- Shewanella oneidensis (strain ATCC 700550 / JCM 31522 / CIP 106686 / LMG 19005 / NCIMB 14063 / MR-1): mobA (Q8E8E3)
- Shewanella pealeana (strain ATCC 700345 / ANG-SQ1): mobA (A8HA20)
- Shewanella piezotolerans (strain WP3 / JCM 13877): mobA (B8CVC1)
- Shewanella putrefaciens (strain CN-32 / ATCC BAA-453): mobA (A4YCA5)
- Shewanella sediminis (strain HAW-EB3): mobA (A8FPG1)
- Shewanella sp. (strain ANA-3): mobA (A0L2M8)
- Shewanella sp. (strain MR-4): mobA (Q0HDC7)
- Shewanella sp. (strain MR-7): mobA (Q0HPK8)
- Shewanella sp. (strain W3-18-1): mobA (A1RE29)
- Shewanella woodyi (strain ATCC 51908 / MS32): mobA (B1KL44)
- Sinorhizobium fredii (strain NBRC 101917 / NGR234): mobA (C3MDF9)
- Staphylococcus aureus (strain COL): mobA (Q5HDT8)
- Staphylococcus aureus (strain JH1): mobA (A6U3Z3)
- Staphylococcus aureus (strain JH9): mobA (A5IV51)
- Staphylococcus aureus (strain MRSA252): mobA (Q6GEG5)
- Staphylococcus aureus (strain MSSA476): mobA (Q6G753)
- Staphylococcus aureus (strain MW2): mobA (Q8NVA4)
- Staphylococcus aureus (strain Mu3 / ATCC 700698): mobA (A7X5J2)
- Staphylococcus aureus (strain Mu50 / ATCC 700699): mobA (P65404)
- Staphylococcus aureus (strain N315): mobA (P65405)
- Staphylococcus aureus (strain NCTC 8325 / PS 47): mobA (Q2FVY4)
- Staphylococcus aureus (strain Newman): mobA (A6QJA9)
- Staphylococcus aureus (strain USA300 / TCH1516): mobA (A8Z367)
- Staphylococcus aureus (strain USA300): mobA (Q2FEM3)
- Staphylococcus aureus (strain bovine RF122 / ET3-1): mobA (Q2YYS7)
- Staphylococcus carnosus (strain TM300): mobA (Q9ZIM7)
- Staphylococcus epidermidis (strain ATCC 12228 / FDA PCI 1200): mobA (Q8CNE5)
- Staphylococcus epidermidis (strain ATCC 35984 / DSM 28319 / BCRC 17069 / CCUG 31568 / BM 3577 / RP62A): mobA (Q5HLY0)
- Staphylococcus haemolyticus (strain JCSC1435): mobA (Q4L8D3)
- Staphylococcus saprophyticus subsp. saprophyticus (strain ATCC 15305 / DSM 20229 / NCIMB 8711 / NCTC 7292 / S-41): mobA (Q49ZI7)
- Sulfurimonas denitrificans (strain ATCC 33889 / DSM 1251) (Thiomicrospira denitrificans (strain ATCC 33889 / DSM 1251)): mobA (Q30NY8)
- Synechococcus elongatus (strain ATCC 33912 / PCC 7942 / FACHB-805) (Anacystis nidulans R2): mobA (O06866)
- Synechococcus sp. (strain ATCC 27144 / PCC 6301 / SAUG 1402/1) (Anacystis nidulans): mobA (Q5N568)
- Synechocystis sp. (strain ATCC 27184 / PCC 6803 / Kazusa): moaC/mobA (Q55370)
- Syntrophotalea carbinolica (strain DSM 2380 / NBRC 103641 / GraBd1) (Pelobacter carbinolicus): mobA (Q3A3H7)
- Thermococcus gammatolerans (strain DSM 15229 / JCM 11827 / EJ3): mobA (C5A3C9)
- Thermococcus kodakarensis (strain ATCC BAA-918 / JCM 12380 / KOD1) (Pyrococcus kodakaraensis (strain KOD1)): mobA (Q5JIH9)
- Thermococcus sibiricus (strain DSM 12597 / MM 739): mobA (C6A2P7)
- Trichormus variabilis (strain ATCC 29413 / PCC 7937) (Anabaena variabilis): mobA (Q3MFS2)
- Vibrio atlanticus (strain LGP32) (Vibrio splendidus (strain Mel32)): mobA (B7VNT9)
- Vibrio campbellii (strain ATCC BAA-1116): mobA (A7N0T3)
- Vibrio cholerae serotype O1 (strain ATCC 39315 / El Tor Inaba N16961): mobA (Q9KRV8)
- Vibrio parahaemolyticus serotype O3:K6 (strain RIMD 2210633): mobA (Q87PK5)
- Vibrio vulnificus (strain CMCP6): mobA (Q8D9M4)
- Vibrio vulnificus (strain YJ016): mobA (Q7MKR2)
- Xanthomonas euvesicatoria pv. vesicatoria (strain 85-10) (Xanthomonas campestris pv. vesicatoria): mobA (Q3BTU8)
- Yersinia pestis: mobA (Q8ZJS4)
- Yersinia pestis (strain Pestoides F): mobA (A4TSH1)
- Yersinia pestis bv. Antiqua (strain Angola): mobA (A9QYH5)
- Yersinia pestis bv. Antiqua (strain Antiqua): mobA (Q1C231)
- Yersinia pestis bv. Antiqua (strain Nepal516): mobA (Q1CN57)
- Yersinia pseudotuberculosis serotype IB (strain PB1/+): mobA (B2JYK0)
- Yersinia pseudotuberculosis serotype O:1b (strain IP 31758): mobA (A7FCP0)
- Yersinia pseudotuberculosis serotype O:3 (strain YPIII): mobA (B1JR17)

This is EC 2.7.7.77, molybdenum cofactor guanylyltransferase.
Other names: MoCo guanylyltransferase
Class: Transferases (EC 2.-.-.-) > Transferring phosphorus-containing groups (EC 2.7.-.-) > Nucleotidyltransferases (EC 2.7.7.-)
Comments:
- Catalyzes the guanylation of the molybdenum cofactor.
- This modification occurs only in prokaryotes.
